References for The Streptococcus pyogenes Streptolysin S (Streptolysin S) Family (TC 1.C.61)

Streptolysin S family bacteriocin of 55 aas (Molloy et al. 2011).
Streptolysin S of Streptococcus iniae
Clostridolysin BstA family, TOMM peptide of 52 aas
Clostridolysin, BstA of Clostridiaceae bacterium
Streptolysin S family bacteriocin of 50 aas
Streptolysin-like protein of Clostridium gasigenes